Map3k12 (MGI:MGI:1346881)
GO-CAM causal activity model. Organism: Mus musculus.

Annotated activities:
- Map3k12 acts causally upstream of or within negative regulation of motor neuron apoptotic process [PMID 25100604]
Other statements:
- Map3k12 (located in axon (part of neuron)) [PMID 18031680]
- Map3k12 (located in growth cone (part of neuron)) [PMID 18031680]